D16Ertd472e: innate immunity interactions
Curated in InnateDB. Organism: Mus musculus.

- D16Ertd472e interacts with Cebpd (physical association; D16Ertd472e dna). chromatin immunoprecipitation array, macrophage, bone marrow, PMID 19270711